Organism: Bacillus subtilis 168
Source: SubtiWiki

Genes in order:
1. yobR (BSU_19060): unknown
2. yobQ (BSU_19050): unknown
3. csaA (BSU_19040): molecular chaperone

Operon: yobR to csaA operon
